Type: synthetic organic

Targets:
1. Peptide transporter 1 [SLC15A1] (human; PMID 36170033)
2. Peptide transporter 2 [SLC15A2] (human; PMID 36170033)

Ligand: [3H]mirogabalin